Pathway: N(7)-methylguanine-tRNA biosynthesis
Organism: Staphylococcus aureus (strain bovine RF122 / ET3-1)

Class: tRNA modification

Member: tRNA (guanine-N(7)-)-methyltransferase, gene trmB (SAB1608c), UniProt Q2YTI8, EC 2.1.1.33
  guanosine(46) in tRNA + S-adenosyl-L-methionine = N(7)-methylguanosine(46) in tRNA + S-adenosyl-L-homocysteine [RHEA:42708]
  Function: Catalyzes the formation of N(7)-methylguanine at position 46 (m7G46) in tRNA.
  Evidence for the pathway: by sequence model
